PRKACB: pathway-derived functional interactions
Reactome functional interaction network. Organism: Homo sapiens.

PRKACB acts on [activation] ABCC8, CSF2RA, CSF2RB, IL3RA, ITPR1, ITPR2, ITPR3, JAK2, KCNB1, KCNC2, KCNG2, KCNJ11, KCNS3, PXN.
PRKACB acts on [catalysis, same complex, shared input] NFKB1, RELA.
PRKACB acts on [catalysis] ABCA1, AQP2, GLI1, GLI2, GLI3, GSK3A, GSK3B, LIPE, MAPKAPK5, MLXIPL, NOS3, PDC, PDE4B, PFKFB1, PHKA1, PHKA2, PHKB, PHKG1, PHKG2, PLIN1, RAP1GAP2, SUFU.
PRKACB acts on and is acted on by [activation] CSF2, FN1, IL3, ITGA4, ITGB1.
PRKACB acts on and is inhibited (-) by [catalysis, inhibition] PPP1R1B.
PRKACB is acted on by [activation] CAV1.
PRKACB is acted on by [catalysis] ADCY6, ADCY7, ADCY8, ADCY9.
PRKACB is functionally linked, without direction, to [same complex, shared input] AKAP1, AKAP10, AKAP5, NGF, NGFR, NR3C1, ROBO2, TP73.
PRKACB is functionally linked, without direction, to [same complex] IQGAP1, PRKACA, PRKAR1A, PRKAR1B, PRKAR2A, PRKAR2B.
PRKACB is functionally linked, without direction, to [same reaction] RAPGEF3, RAPGEF4.